Organism: Homo sapiens
Source: UniProt family, family

Members (4):
COX7A1, COX7A2, COX7A2L, COX7A2P2

Category: Cytochrome c oxidase VIIa